SERPINA12 (Homo sapiens): relations recorded in Comparative Toxicogenomics Database
Pathway Commons computed the links between genes from records about chemicals. Many just mean that two genes share a chemical or a treatment in the cited papers.

SERPINA12 has its state changed by CXCL8 [PMID 25435355, 28238931]; HSPA1A [PMID 25435355, 31730894].
SERPINA12 is affected by Arsenic [PMID 32525701]; Lactic Acid [PMID 30851411]; N(alpha)-methyl-L-tryptophan [PMID 31054353]; aflatoxin B1 [PMID 30157460]; benzo[a]pyrene [PMID 25435355, 27901495]; hydroquinone [PMID 31256213]; sodium arsenite [PMID 28589171]; urethane [PMID 28818685]; valproic acid [PMID 29154799].